Reaction: L-Alanyl-L-phenylalanine <-> L-Alanyl-D-phenylalanine (SABIO-RK)
MetaNetX Reaction: MNXR130999

Thermotoga maritima: Acting on amino acids and derivatives (EC 5.1.1), TM_0006 (Q9WXM1). Source: Discovery of a dipeptide epimerase enzymatic function guided by homology modeling and virtual screening (PMID 19000819).
  L-Alanyl-L-phenylalanine => L-Alanyl-D-phenylalanine; rate law Michaelis-Menten; recombinant; pH 7.5, 28 °C; kcat/Km(L-Alanyl-L-phenylalanine) 1.2e+04 ± 2000 M^-1 s^-1, kcat 16 ± 7.1 s^-1, Km(L-Alanyl-L-phenylalanine) 0.0013 ± 0.00056 M
  L-Alanyl-L-phenylalanine => L-Alanyl-D-phenylalanine; rate law Michaelis-Menten; recombinant; pH 7.5, 40 °C; kcat/Km(L-Alanyl-L-phenylalanine) 4.1e+04 ± 8700 M^-1 s^-1, Km(L-Alanyl-L-phenylalanine) 0.0009 ± 0.00026 M, kcat 35 ± 6 s^-1
  L-Alanyl-L-phenylalanine => L-Alanyl-D-phenylalanine; rate law Michaelis-Menten; recombinant; pH 7.5, 50 °C; kcat/Km(L-Alanyl-L-phenylalanine) 5.4e+04 ± 4200 M^-1 s^-1, kcat 76 ± 24 s^-1, Km(L-Alanyl-L-phenylalanine) 0.0014 ± 0.00031 M